EXOSC6: innate immunity interactions
Curated in InnateDB. Organism: Homo sapiens.

EXOSC6 interacts with ELAVL1 (physical association; EXOSC6 rna). anti bait coimmunoprecipitation, epithelial cell, cervical cancer cell line, PMID 19322201